Curated chemical-gene interactions, Comparative Toxicogenomics Database
Organism: Haliotis diversicolor supertexta

The compound results in decreased expression of mRNA:
- HSD17B11, HSD17B12 (PMID 22028799)

Compound: dimethyl phthalate (MeSH C024629)
